Equation: demethyldeoxyspectinabilin + S-adenosyl-L-methionine = deoxyspectinabilin + S-adenosyl-L-homocysteine
Left side:
- demethyldeoxyspectinabilin [demethyldeoxyspectinabilin(1−)]: CHEBI:142872; formula C27H30NO5, charge -1; SMILES CC(=C\C(C)=C\c1ccc([N+](=O)[O-])cc1)/C=C(C)/C=C(\C)CCc1oc([O-])c(C)c(=O)c1C
- S-adenosyl-L-methionine [S-adenosyl-L-methionine zwitterion]: CHEBI:59789; formula C15H23N6O5S, charge 1; SMILES C[S+](CC[C@H]([NH3+])C(=O)[O-])C[C@H]1O[C@@H](n2cnc3c(N)ncnc32)[C@H](O)[C@@H]1O
Right side:
- deoxyspectinabilin: CHEBI:142843; formula C28H33NO5, charge 0; SMILES COc1oc(CC/C(C)=C/C(C)=C/C(C)=C/C(C)=C/c2ccc([N+](=O)[O-])cc2)c(C)c(=O)c1C
- S-adenosyl-L-homocysteine [S-adenosyl-L-homocysteine zwitterion]: CHEBI:57856; formula C14H20N6O5S, charge 0; SMILES Nc1ncnc2c1ncn2[C@@H]1O[C@H](CSCC[C@H]([NH3+])C(=O)[O-])[C@@H](O)[C@H]1O
Reaction SMILES (left to right): CC1=C([O-])OC(CC/C(C)=C/C(C)=C/C(C)=C/C(C)=C/C2=CC=C([N+](=O)[O-])C=C2)=C(C)C1=O.C[S+](CC[C@H]([NH3+])C(=O)[O-])C[C@H]1O[C@@H](N2C=NC3=C2N=CN=C3N)[C@H](O)[C@@H]1O>>COC1=C(C)C(=O)C(C)=C(CC/C(C)=C/C(C)=C/C(C)=C/C(C)=C/C2=CC=C([N+](=O)[O-])C=C2)O1.NC1=NC=NC2=C1N=CN2[C@@H]1O[C@H](CSCC[C@H]([NH3+])C(=O)[O-])[C@@H](O)[C@H]1O
Status: approved, chemically balanced.

Literature: PMID:15612710, PMID:16292785

Enzyme classification: EC 2.1.1.353, demethylluteothin O-methyltransferase
Cross-references: MetaCyc RXN-20209
Rhea entry RHEA:59068.
